L-proline biosynthesis in Synechococcus sp. (strain CC9311)

Class: Amino-acid biosynthesis

Sub-pathway: L-glutamate 5-semialdehyde from L-glutamate
Step 2 of 2: Gamma-glutamyl phosphate reductase, gene proA (sync_1878), UniProt Q0I8Z0, EC 1.2.1.41
  L-glutamate 5-semialdehyde + phosphate + NADP(+) = L-glutamyl 5-phosphate + NADPH + H(+) [RHEA:19541]
  Location: Cytoplasm
  Evidence for the pathway: by sequence model
